RNA polymerase II holoenzyme complex
Homo sapiens, CORUM

Functions: DNA binding; nucleus; DNA-templated transcription
Cell line: HeLa cells
Purification: affinity chromatography technology
Reference: PMID 9305922

Subunits (24):
- ERCC3 (ERCC excision repair 3, TFIIH core complex helicase subunit): General transcription and DNA repair factor IIH helicase/translocase subunit XPB
- POLR2L (RNA polymerase II, I and III subunit L): DNA-directed RNA polymerases I, II, and III subunit RPABC5
- GTF2F2 (general transcription factor IIF subunit 2): General transcription factor IIF subunit 2
- POLR2C (RNA polymerase II subunit C): DNA-directed RNA polymerase II subunit RPB3
- GTF2H1 (general transcription factor IIH subunit 1): General transcription factor IIH subunit 1
- GTF2H3 (general transcription factor IIH subunit 3): General transcription factor IIH subunit 3
- GTF2E2 (general transcription factor IIE subunit 2): Transcription initiation factor IIE subunit beta
- GTF2E1 (general transcription factor IIE subunit 1): General transcription factor IIE subunit 1
- POLR2B (RNA polymerase II subunit B): DNA-directed RNA polymerase II subunit RPB2
- POLR2G (RNA polymerase II subunit G): DNA-directed RNA polymerase II subunit RPB7
- GTF2F1 (general transcription factor IIF subunit 1): General transcription factor IIF subunit 1
- POLR2A (RNA polymerase II subunit A): DNA-directed RNA polymerase II subunit RPB1
- POLR2H (RNA polymerase II, I and III subunit H): DNA-directed RNA polymerases I, II, and III subunit RPABC3
- POLR2I (RNA polymerase II subunit I): DNA-directed RNA polymerase II subunit RPB9
- GTF2H4 (general transcription factor IIH subunit 4): General transcription factor IIH subunit 4
- POLR2J (RNA polymerase II subunit J): DNA-directed RNA polymerase II subunit RPB11-a
- GTF2B (general transcription factor IIB): Transcription initiation factor IIB
- POLR2K (RNA polymerase II, I and III subunit K): DNA-directed RNA polymerases I, II, and III subunit RPABC4
- POLR2E (RNA polymerase II, I and III subunit E): DNA-directed RNA polymerases I, II, and III subunit RPABC1
- ERCC2 (ERCC excision repair 2, TFIIH core complex helicase subunit): General transcription and DNA repair factor IIH helicase subunit XPD
- POLR2D (RNA polymerase II subunit D): DNA-directed RNA polymerase II subunit RPB4
- GTF2H2 (general transcription factor IIH subunit 2): General transcription factor IIH subunit 2
- TBP (TATA-box binding protein): TATA-box-binding protein
- POLR2F (RNA polymerase II, I and III subunit F): DNA-directed RNA polymerases I, II, and III subunit RPABC2
